Regulated entity: UBE2R2
Type: protein
Organism: Homo sapiens
Identifier: Q712K3
Protein name: Ubiquitin-conjugating enzyme E2 R2

Curated causal relations that act on it:
- CSNK2A1 (Casein kinase II subunit alpha) up-regulates the activity of UBE2R2 by phosphorylation at Ser233 (DCYDDDDsGNEES).
  Evidence (PMID 12037680; Homo sapiens): Ck2-dependent phosphorylation of the e2 ubiquitin conjugating enzyme ubc3b induces its interaction with beta-trcp and enhances beta-catenin degradation
- CSNK2A2 (Casein kinase II subunit alpha') up-regulates the activity of UBE2R2 by phosphorylation at Ser233 (DCYDDDDsGNEES).
  Evidence (PMID 12037680; Homo sapiens): UBC3B is specifically phosphorylated by CK2 in vitro and in vivo. We mapped by deletions and site directed mutagenesis the phosphorylation site to a serine residue within the C-terminal domain in position 233 of UBC3B and in the corresponding serine residue of UBC3.   Following CK2-dependent phosphorylation both UBC3B and UBC3 bind to the F-box protein beta-TrCP, the substrate recognition subunit of an SCF (Skp1, Cul1, F-box) ubiquitin ligase. Furthermore, we observed that co-transfection of CK2alpha' together with UBC3B, but not with UBC3DeltaC, enhances the degradation of beta-catenin.
- Ub:E1 (UBA1 substrate) (complex: UBA1, Ubiquitin) up-regulates the activity of UBE2R2 by ubiquitination.
  Evidence (PMID 34199813; Homo sapiens): The ubiquitination process is mediated sequentially by three classes of enzymes consisting of a Ub-activating enzyme E1, a Ub-conjugating enzyme E2, and a Ub ligase E3. Ub is first activated by E1 in an adenosine 5′-triphosphate (ATP)-dependent manner t
- Ub:E1 (UBA6 substrate) (complex: UBA6, Ubiquitin) up-regulates the activity of UBE2R2 by ubiquitination.
  Evidence (PMID 34199813; Homo sapiens): The ubiquitination process is mediated sequentially by three classes of enzymes consisting of a Ub-activating enzyme E1, a Ub-conjugating enzyme E2, and a Ub ligase E3. Ub is first activated by E1 in an adenosine 5′-triphosphate (ATP)-dependent manner t